Pathway figure: Summary of the interactions between SIRT1 and the canonical Wnt pathway
Paper: The Interplay of SIRT1 and Wnt Signaling in Vascular Calcification. Francesca Bartoli-Leonard, et al. Front Cardiovasc Med. 2018;5:183. PMC6305318, F2
Possible Homo sapiens genes, matched automatically to the figure's text: SIRT1, GSK3B, APC, HMGB1, CTNNB1, RUNX2

Caption: Summary of the interactions between SIRT1 and the canonical Wnt pathway. In healthy homeostatic conditions SIRT1 binds to p300, diminishing its ability to acetylate the β-Catenin complex, comprised of Dvl, GSK3β and β-Catenin. Additionally, SIRT1 deacetylates both β-Catenin and HMGB1 thus inhibiting their translocation to the nucleus, inactivating Wnt signaling and stopping the development of vascular calcification. In the absence of SIRT1 the β-Catenin complex is activated by p300-mediated acetylation and GSK3β-catalyzed phosphorylation, inhibiting its ability to degrade β-Catenin. Additionally, HMGB1 and β-Catenin are also acetylated via p300, facilitating their translocation to the nucleus. Subsequently β-Catenin binds cofactors TCF/LEF and following their acetylation transcription of osteogenic factors Runx2 and BMPs is induced. Whilst the epigenetic roles of CBP and p300 are distinct, the role of CBP still remains an area for further investigation. LRP5/6, Low-density lipoprotein Receptor-related Protein 5/6; APC, Adenomatous Polyposis Coli; GSK3β, Glycogen Synthase Kinase-3 beta; Dvl, Dishelved Protein; TCF/LEF, T-Cell Factor/Lymphoid enhancer factor; Runx2, Runt-Related Transcription Factor; BMPs, Bone Morphogenic Proteins; HMGB1, High Mobility Group Box 1; ROS, Reactive Oxygen Species; Ac, Acetylation; P, Phosphorylation.
